OCIAD2: pathway-derived functional interactions
Reactome functional interaction network. Organism: Homo sapiens.

OCIAD2 is acted on by [expression control] EP300.